Operon: tisB
Organism: Escherichia coli K-12 MG1655
Source: RegulonDB 14.5
Location: 3853553-3853642, forward strand
Promoter sequences: the transcription start is the capital letter

Genes in order:
1. tisB (b4618): membrane-depolarizing toxin TisB

Transcription units:
- tisB, from promoter tisBp, start -216 from tisB, sequence agtttgcgttttgtccaaatattactgtttatttatacagtaaacttctataatatcactGtacgcaatgtgttatgcggg; repressed by LexA, IstR-1; ends at a mapped terminator. Strong evidence, PMID 10760155, 15620655.
